Curated chemical-gene interactions, Comparative Toxicogenomics Database
Organism: Homo sapiens

The compound results in increased expression of protein:
- CALCA, TAC1 (PMID 12495560)

The compound affects the expression of protein:
- GAST (PMID 12503773)
- PRL (PMID 9037573)

The compound results in decreased activity of protein:
- HRH2 (PMID 14671421)

The compound results in increased secretion of protein:
- PRL (PMID 7878608)

The compound affects the activity of protein:
- REN (PMID 1972605)

Interactions in context:
- the compound binds to and results in decreased activity of ACHE protein (PMID 15669026)
- the compound inhibits the reaction [Paraoxon results in decreased activity of ACHE protein] (PMID 16193528)
- the compound inhibits the reaction [Rotenone results in increased expression of BAX protein] (PMID 19723537)
- the compound binds to and results in decreased activity of BCHE protein (PMID 15669026)
- the compound inhibits the reaction [Paraoxon results in decreased activity of BCHE protein] (PMID 16193528)
- the compound inhibits the reaction [Rotenone results in decreased expression of BCL2 protein] (PMID 19723537)
- the compound inhibits the reaction [Rotenone results in increased cleavage of and results in increased activity of CASP3 protein] (PMID 19723537)
- the compound inhibits the reaction [Rotenone results in increased cleavage of CASP9 protein] (PMID 19723537)
- the compound inhibits the reaction [Histamine inhibits the reaction [Lipopolysaccharides results in increased expression of CD80 protein]] (PMID 12538815)
- FMO3 protein affects the metabolism of the compound (PMID 15286053)
- the compound binds to and results in decreased activity of HRH2 protein (PMID 11527950, 12100006, 6106871)
- [the compound binds to and results in decreased activity of HRH2 protein] which affects the susceptibility to Metformin (PMID 16632449)
- the compound inhibits the reaction [tiotidine binds to HRH2 protein] (PMID 14671421)
- the compound inhibits the reaction [Histamine inhibits the reaction [IL18 protein results in increased expression of ICAM1 protein]] (PMID 11752121)
- the compound inhibits the reaction [Histamine inhibits the reaction [Lipopolysaccharides results in increased expression of ICAM1 protein]] (PMID 12538815)
- the compound inhibits the reaction [Histamine inhibits the reaction [IL18 protein results in increased expression of IFNG protein]] (PMID 11752121)
- the compound inhibits the reaction [Histamine inhibits the reaction [Lipopolysaccharides results in increased expression of IFNG protein]] (PMID 10569698)
- the compound inhibits the reaction [Histamine inhibits the reaction [IL18 protein results in decreased expression of IL10 protein]] (PMID 11752121)
- the compound inhibits the reaction [Histamine inhibits the reaction [IL18 protein results in increased expression of [IL12A protein binds to IL12B protein]]] (PMID 11752121)
- the compound inhibits the reaction [Histamine results in decreased expression of IL12A protein] (PMID 9819373)
- the compound inhibits the reaction [Histamine results in decreased expression of IL12B protein] (PMID 9819373)
- the compound inhibits the reaction [Cimetidine results in increased expression of IL18 protein] (PMID 16723495)
- the compound inhibits the reaction [Histamine inhibits the reaction [IL18 protein results in increased expression of TNF protein]] (PMID 11752121)
- the compound inhibits the reaction [Rotenone results in increased phosphorylation of MAPK1 protein] (PMID 19723537)
- the compound inhibits the reaction [Rotenone results in increased phosphorylation of MAPK3 protein] (PMID 19723537)
- the compound inhibits the reaction [Rotenone results in increased cleavage of PARP1 protein] (PMID 19723537)
- the compound inhibits the reaction [SLC22A1 protein results in increased transport of 1-Methyl-4-phenylpyridinium] (PMID 16263091)
- the compound inhibits the reaction [SLC22A1 protein results in increased uptake of 1-Methyl-4-phenylpyridinium] (PMID 16141367)
- SLC22A1 protein affects the transport of the compound (PMID 16141367)
- the compound inhibits the reaction [SLC22A2 protein results in increased transport of 1-Methyl-4-phenylpyridinium] (PMID 16263091)
- the compound inhibits the reaction [SLC22A2 protein results in increased uptake of 1-Methyl-4-phenylpyridinium] (PMID 16141367)
- SLC22A2 protein results in increased uptake of the compound (PMID 16006492)
- the compound inhibits the reaction [SLC22A3 protein affects the transport of 1-Methyl-4-phenylpyridinium] (PMID 16141367)
- the compound inhibits the reaction [SLC22A3 protein results in increased transport of 1-Methyl-4-phenylpyridinium] (PMID 16263091)
- the compound inhibits the reaction [SLC22A3 protein results in increased uptake of 1-Methyl-4-phenylpyridinium] (PMID 16141367)
- SLC22A6 protein results in increased uptake of the compound (PMID 16006492)
- SLC22A7 protein results in increased uptake of the compound (PMID 16006492)
- SLC22A8 protein results in increased uptake of the compound (PMID 16006492)
- the compound inhibits the reaction [SLC47A1 protein results in increased uptake of 1-Methyl-4-phenylpyridinium] (PMID 22419765)
- the compound inhibits the reaction [SLC47A2 protein results in increased uptake of 1-Methyl-4-phenylpyridinium] (PMID 22419765)
- the compound inhibits the reaction [Histamine inhibits the reaction [Lipopolysaccharides results in increased expression of TNF protein]] (PMID 12538815)

Effects on cell and tissue processes:
- the compound results in increased apoptotic process, in Caco-2 Cells (PMID 15573918)
- the compound results in decreased cell population proliferation, in Caco-2 Cells (PMID 15573918)
- [Dimethindene co-treated with the compound] inhibits the reaction [Atracurium results in increased histamine secretion mediated by immunoglobulin], in Plasma (PMID 7512805)
- the compound affects regulation of blood pressure, in Cardiovascular System (PMID 1972605)
- the compound results in increased regulation of blood pressure, in Cardiovascular System (PMID 16141376)
- the compound affects regulation of heart rate, in Heart (PMID 1972605)
- the compound results in decreased vasoconstriction, in Blood Vessels (PMID 1972605)
- the compound inhibits the reaction [CRH results in increased vasodilation], in Skin (PMID 14602784)
- the compound results in decreased vasodilation, in Cardiovascular System (PMID 16141376)

Compound: Ranitidine (MeSH D011899)
